A lipid-related gene of Danio rerio (LIPID MAPS Proteome Database).

GO function: bile acid:sodium symporter activity (IEA)
GO component: integral component of membrane (IEA)
Domains: Bile acid:sodium symporter; Bile acid:sodium symporter/arsenical resistance protein Acr3

The entry described above is slc10a2, solute carrier family 10 (sodium/bile acid cotransporter), member 2 (Danio rerio).